HIST1H3D: innate immunity interactions
Curated in InnateDB. Organism: Homo sapiens.

- HIST1H3D interacts with BRD7 (physical association). anti tag coimmunoprecipitation, kidney, PMID 16265664; anti bait coimmunoprecipitation, kidney, PMID 16265664